Source: MetaCyc pathway diagram

Processes:
1. myo-inositol + NAD+ <=> NADH + H+ + scyllo-inosose
   catalysed by: IolG (inhibited by 1-keto-D-chiro-inositol); IolG
2. gln + scyllo-inosose <=> 2-oxoglutaramate + 1-amino-1-deoxy-scyllo-inositol
   catalysed by: StsC
3. ATP + 1-amino-1-deoxy-scyllo-inositol => 1-amino-1-deoxy-scyllo-inositol 4-phosphate + ADP + H+
   catalysed by: ATP:inosamime phosphotransferase (needs or is activated by Mn2+, Mg2+) (inhibited by p-chloromercuribenzoate, formamidine disulfide)
4. arg + 1-amino-1-deoxy-scyllo-inositol 4-phosphate => 1-guanidino-1-deoxy-scyllo-inositol 4-phosphate + L-ornithine
   catalysed by: StrB
5. H2O + 1-guanidino-1-deoxy-scyllo-inositol 4-phosphate => phosphate + 1-guanidino-1-deoxy-scyllo-inositol
   catalysed by: 1-guanidino-1-deoxy-scyllo-inositol 4-phosphate phosphatase (needs or is activated by Mg2+, L-dithiothreitol) (inhibited by phosphate)
6. A + 1-guanidino-1-deoxy-scyllo-inositol => A(H2) + D-1-guanidino-1-deoxy-3-dehydro-scyllo-inositol
7. ala + D-1-guanidino-1-deoxy-3-dehydro-scyllo-inositol => pyruvate + D-1-guanidino-3-amino-1,3-dideoxy-scyllo-inositol
   catalysed by: L-alanine:D-1-guanidino-1-deoxy-3-dehydro-scyllo-inositol transaminase
8. ATP + D-1-guanidino-3-amino-1,3-dideoxy-scyllo-inositol => ADP + N1-amidinostreptamine 6-phosphate + H+
9. arg + N1-amidinostreptamine 6-phosphate => L-ornithine + streptidine 6-phosphate
   catalysed by: StrB
10. dTDP-β-L-rhamnose => dTDP-L-dihydrostreptose
11. dTDP-L-dihydrostreptose + streptidine 6-phosphate => dTDP + O-1,4-α-L-dihydrostreptosyl-streptidine 6-phosphate + H+
   catalysed by: dTDP-L-dihydrostreptose:streatidine-6-phosphate dihydrostreptosyltransferase (needs or is activated by Mn2+, Mg2+) (inhibited by dTDP, dTTP)
12. D-glucopyranose 6-phosphate <=> α-D-glucopyranose 1-phosphate
   catalysed by: AlgC; Pgm (needs or is activated by cys, α-glucose 1,6-bisphosphate, Mg2+) (inhibited by GTP, Al3+, p-chloromercuribenzoate, α-D-glucopyranose 1-phosphate, Mn2+, coenzyme A, dTDP, α-glucose 1,6-bisphosphate, Be2+, acetyl-CoA, Fe2+, Cu+); PgmA (inhibited by β-D-fructose 2,6-bisphosphate); PgmA; phosphoglucomutase; phosphoglucomutase (needs or is activated by Mg2+, α-glucose 1,6-bisphosphate, cys, 1H-imidazole, his) (inhibited by vanadate); PGM 2; PgmA (needs or is activated by Mg2+, α-glucose 1,6-bisphosphate); PGM 2 (needs or is activated by Mg2+); phosphoglucomutase-2 (inhibited by Li+); PgcA; PGM 1 [cytoplasm]; StpPGM; phosphoglucomutase-1
13. α-D-glucopyranose 1-phosphate + CTP + H+ <=> CDP-α-D-glucose + diphosphate
   catalysed by: AscA (needs or is activated by Mg2+, Co2+, Mn2+)
14. CDP-α-D-glucose => CDP-N-methyl-L-glucosamine
15. O-1,4-α-L-dihydrostreptosyl-streptidine 6-phosphate + CDP-N-methyl-L-glucosamine => dihydrostreptomycin 6-phosphate + H+ + CDP
   catalysed by: N-methyl-L-glucosaminyltransferase
16. dihydrostreptomycin 6-phosphate + A => A(H2) + streptomycin 6-phosphate
   catalysed by: dihydrostreptomycin-6-phosphate oxidoreductase [plasma membrane]
17. ATP + streptomycin => H+ + ADP + streptomycin 6-phosphate
   catalysed by: StrA (needs or is activated by Fe2+, Mn2+, Mg2+, Zn2+, Cu2+, Co2+) (inhibited by diphosphate, EDTA, adenosine, Ag+, ADP, AMP)
18. H2O + streptomycin 6-phosphate => phosphate + streptomycin
   catalysed by: StrK [extracellular region]

The pathway described above is: streptomycin biosynthesis

Identifier: PWY-5940
